Candidate Homo sapiens genes, from OCR of the figure and alias matching: MTOR, SESN2, RNF152, SLC3A2, FLCN, GSK3B, DEPTOR, RHEB, EIF4E, PTEN, RICTOR, RHO, SGK1

Caption: mTOR signaling pathway of P. xylostella in the 400 Gy/200 Gy group. Red indicates differentially up-regulated proteins; green indicates differentially down-regulated proteins
Paper: Molecular Mechanism of Male Sterility Induced by 60Co γ-Rays on Plutella xylostella (Linnaeus). Shifan Li, et al. Molecules. 2023 Aug;28(15). PMC10420029, F12
Pathway figure: mTOR signaling pathway of P
